MNXR149915: 2-hydroxy-2H-1,4-benzoxazin-3(4H)-one,NADPH:oxygen oxidoreductase (N-hydroxylating)

Reaction: DIBOA + NADP(+) + H2O = 2-hydroxy-2H-1,4-benzoxazin-3(4H)-one + H(+) + O2 + NADPH
Mass and charge balanced.
EC numbers: 1.14.13.140 (Transferred entry: 1.14.14.110)

The same reaction in each source database:
- ModelSEED rxn05132 (2-hydroxy-2H-1,4-benzoxazin-3(4H)-one,NADPH:oxygen oxidoreductase (N-hydroxylating); 2-hydroxy-1,4-benzoxazin-3-one monooxygenase; R07423): NADPH + O2 + H+ + HBOA = H2O + NADP + DIBOA
